# dIDP
KEGG compound C01344
Also called: 2'-Deoxyinosine-5'-diphosphate; 2'-Deoxyinosine 5'-diphosphate

Properties:
- Formula: C10H14N4O10P2
- Exact mass: 412.0185
- Mol weight: 412.19

Reactions:
- ATP + dIDP <=> ADP + dITP (R03530, EC 2.7.4.6)
- dIDP + H2O <=> 2'-Deoxyinosine 5'-phosphate + Orthophosphate (R10235, EC 3.6.1.64)

Pathways:
- Purine metabolism (map00230)
- Nucleotide metabolism (map01232)

Cross-references:
- PubChem: 4549
- ChEBI: 28823
- J-GLOBAL: J2.732.433I
